CDT1:CDC6:ORC:origin complex (CDT1:CDC6:ORC:origin complex [nucleoplasm])
Signalling relations curated in SPIKE. Organism: Homo sapiens.
Generated from Reactome CDT1_CDC6_ORC_origin_complex__nucleoplasm_1

- Complex with members: